# C5a-C6a:S1a+*-*+O6a:C1b+O5a-C1b+O6a
KEGG reaction class RC03461 (atom-type changes at the reaction centre, the different atoms and the matched atoms)

Substrate-product pairs:
Sulfur-carrier protein / Thiocarboxy-[sulfur-carrier protein]

Reactions:
1-Deoxy-D-xylulose 5-phosphate + Iminoglycine + Thiocarboxy-[sulfur-carrier protein] <=> 2-[(2R,5Z)-2-Carboxy-4-methylthiazol-5(2H)-ylidene]ethyl phosphate + Sulfur-carrier protein + 2 H2O (R10247)

Orthologs:
thiazole synthase [EC:2.8.1.10] (K03149)
